Htr1a (MGI:MGI:96273)
GO-CAM causal activity model. Organism: Mus musculus.

Annotated activities:
- Htr1a has G protein-coupled serotonin receptor activity [direct assay: PMID 8254366]